Target: MACF1
Organism: Homo sapiens
Identifier: Q9UPN3
Protein name: Microtubule-actin cross-linking factor 1, isoforms 1/2/3/4/5

Regulation collected from pathway and interaction resources:
1. GSK3B (Glycogen synthase kinase-3 beta) inhibits MACF1 [PhosphoSite, SIGNOR, Wang, iPTMnet; PMID 21295697]
2. Signalling regulators without a cited paper, each activates MACF1: AXIN1, FZD1, LRP6, WNT1 [Wang]
3. Signalling regulators without a cited paper, each acts on MACF1: CDK2 [PhosphoSite, iPTMnet]
4. E2F4 (Transcription factor E2F4) regulates transcription of MACF1 [HTRIdb; PMID 17531812]
5. FOXP3 (Forkhead box protein P3) regulates transcription of MACF1 [HTRIdb; PMID 20554955]
6. STAT1 (Signal transducer and activator of transcription 1-alpha/beta) regulates transcription of MACF1 [PAZAR, ReMap, DoRothEA confidence B; PMID 17558387]
7. TAL1 (T-cell acute lymphocytic leukemia protein 1) regulates transcription of MACF1 [PAZAR, ReMap, DoRothEA confidence B; PMID 21795385]
8. TP53 (Cellular tumor antigen p53) regulates transcription of MACF1 [PAZAR, ReMap, DoRothEA confidence B; PMID 21394211]
9. TRIM28 (Transcription intermediary factor 1-beta) regulates transcription of MACF1 [PAZAR; PMID 17542650]
10. Phosphorylation at Thr5255 by CDK2 [PhosphoSite]
11. Phosphorylation at Thr7213 by CDK2 [PhosphoSite]
12. Phosphorylation at Ser7222 by GSK3B [PhosphoSite, SIGNOR; PMID 21295697]
13. Phosphorylation at Ser7226 by GSK3B [PhosphoSite]
14. Phosphorylation at Ser7230 by GSK3B [PhosphoSite, SIGNOR; PMID 21295697]
15. Phosphorylation at Ser7234 by GSK3B [PhosphoSite, SIGNOR; PMID 21295697]
16. Phosphorylation at Ser7310 by GSK3B [PhosphoSite, SIGNOR; PMID 21295697]
17. Phosphorylation at Ser7314 by GSK3B [PhosphoSite, SIGNOR; PMID 21295697]
18. Phosphorylation at Ser7318 by GSK3B [PhosphoSite, SIGNOR; PMID 21295697]
19. Phosphorylation at Ser7322 by GSK3B [PhosphoSite, SIGNOR; PMID 21295697]
20. Phosphorylation at Ser7326 by GSK3B [PhosphoSite, SIGNOR; PMID 21295697]
21. Phosphorylation at Ser7330 by GSK3B [PhosphoSite, SIGNOR; PMID 21295697]
22. Binding partners, no direction known: APC [SPIKE, Wang; PMID 20936779]; ATF7IP [HPRD, SPIKE; PMID 15231748]; CDC5L [HINT, Lit-BM-17; PMID 20467437, 17043677]; CNTNAP2 [HPRD, SPIKE; PMID 12421765, 17145710]; CNTNAP4 [HPRD, SPIKE; PMID 12421765, 17145710]; JUN [SPIKE; PMID 20936779]; MAPK9 [SPIKE; PMID 20936779]; NRCAM [HPRD, SPIKE; PMID 12421765, 17145710]; NRXN1 [HPRD, SPIKE; PMID 12421765, 17145710]; NRXN1 [HPRD, SPIKE; PMID 12421765, 17145710]; NRXN2 [HPRD, SPIKE; PMID 12421765, 17145710]; NRXN2 [HPRD, SPIKE; PMID 12421765, 17145710]; PLXND1 [HPRD, SPIKE; PMID 12421765, 17145710]; SKIL [HPRD, SPIKE; PMID 15231748]

Intercellular roles and location: intracellular, intracellular intercellular related, plasma membrane
SignaLink pathways: WNT